Caption: The gene expression profiles are translated into pathway profiles (rows represent pathways and columns represent samples) by DRW-based pathway activity inference. The global gene–metabolite graph is constructed on KEGG metabolite pathways. The input W0 of DRW is the initial weights of genes and metabolites, which are obtained from gene expression profiles and metabolomic profiles respectively. The output W∞ is the probability weight vector of nodes when DRW reaches a steady state. W∞ measures the topological importance of genes by incorporating both gene and metabolite information. The pathway activity is a expression value vector synthetized by topologically weighted differential gene expression vectors in the pathway (Formula (2)).
Paper: Topologically inferring pathway activity toward precise cancer classification via integrating genomic and metabolomic data: prostate cancer as a case. Wei Liu, et al. Sci Rep. 2015;5:13192. PMC4541321, F1
Pathway figure: Topologically inferring pathway activity toward precise cancer classification via integrating genomic and metabolomic data: prostate cancer as a case
